hsd17b4 (ZFIN:ZDB-GENE-040421-1)
GO-CAM causal activity model. Organism: Danio rerio.

Annotated activities:
- hsd17b4 acts causally upstream of or within embryonic organ development [mutant phenotype: PMID 24552713]
- hsd17b4 acts causally upstream of or within neuron development [mutant phenotype: PMID 24552713]